SEED subsystem: Glycine cleavage system

Literature:
Effect of lpdA gene knockout on the metabolism in Escherichia coli based on enzyme activities, intracellular metabolite concentrations and metabolic flux analysis by 13C-labeling experiments. Li M Journal of biotechnology 2006 Mar 23, PMID 16310273